1-aminoindan-1,5-dicarboxylic acid
Rattus norvegicus, Comparative Toxicogenomics Database, MeSH C095756

Interactions in context:
- 1-aminoindan-1,5-dicarboxylic acid inhibits the reaction [Haloperidol results in increased expression of PENK mRNA] (PMID 12727308)
